MAFK: pathway-derived functional interactions
Reactome functional interaction network. Organism: Homo sapiens.

- MAFK acts on [activation, same complex, shared input] BACH1.
- MAFK acts on [activation] SP1.
- MAFK acts on [expression control, same complex, shared input] NFE2.
- MAFK acts on [expression control] ABL1, AJUBA, BRCA1, CBX5, CIITA, CTCFL, DIDO1, DNAJB4, EDN1, ETV4, FOXA2, FOXN2, FST, GRHL3, GTF2H2, GZF1, H1-3, HIRA, HLF, HMOX1, HOXB9, HOXD1, IFRD1, IGSF1, IRF2BP2, IRF2BPL, KLF1, LIME1, MAFG, MAGEA12, MAGEA2, MAGEA3, MAGEA6, MAPK1, MYB, NEDD8, NFATC3, NFIA, NKX2-4, NOP53, NR0B2, PCNA, PRKCB, PRMT1, RECQL5, RREB1, SCRT2, SIRT7, SP5, SQSTM1, SSU72, STAT5A, STAT5B, TCF12, TIAL1, TRIB3, WDTC1, ZNF175, ZNF280A, ZNF280B, ZNF3, ZNF460, ZNF587, ZNF595, ZNF718, ZNF805.
- MAFK is acted on by [expression control] FOS, FOSL2, JUN, SMARCB1.
- MAFK is functionally linked, without direction, to [same complex, same reaction, shared input] CREBBP, EP300.
- MAFK is functionally linked, without direction, to [shared input] FBXL17.